mTOR signaling pathway
Organism: Homo sapiens
Source: CPAD, pathway category

Members (22):
1. ATP6V1C1, CCL18, CENPH, CSNK1A1, DDX5, DNMT3A, EIF3C, FASN, HMOX1, IGFBP3, MAPK8, MYC, PBXIP1, PKM, PPP2R2C, PRDX1, REST, RHEB, SPAG5, SPOCK1, TP53I3, YAP1